RUFY1: innate immunity interactions
Curated in InnateDB. Organism: Homo sapiens.

- PIAS2 interacts with RUFY1 (physical association). pull down, epithelial cell, embryonic kidney cell line, PMID 21988832; coimmunoprecipitation, epithelial cell, embryonic kidney cell line, PMID 21988832; affinity chromatography technology, PMID 21988832